Calcium Homeostasis in the Epididymal Microenvironment: Is Extracellular Calcium a Cofactor for Matrix Gla Protein-Dependent Scavenging Regulated by Vitamins
Calcium Homeostasis in the Epididymal Microenvironment: Is Extracellular Calcium a Cofactor for Matrix Gla Protein-Dependent Scavenging Regulated by Vitamins . Winnie Shum, et al. Front Cell Dev Biol. 2022;10:827940. PMC8893953, F6

Bioinformatic analysis reveals potential involvement of vitamin B6 pathways in regulating epididymal Ca2+ homeostasis and Ca2+-dependent MGP-aggregation. (A) Chemical structures of the key members of various fat-soluble and water-soluble vitamins. (B) Bioinformatic analysis reveals a potential involvement of vitamin B6 in epididymal Ca2+ homeostasis. Presented data were originally published in iScience () and reanalyzed. Briefly, proteomic analysis the in-gel digested MGP-positive 32-kDa band was performed with LC-MS/MS analysis (n = 3 rats). The MGP-positive 32-kDa band in whole epididymis protein lysates underwent proteomic analysis followed by GO and KEGG-based bioinformatic analysis and identified 301 genes present in all 3 lysates. 2-oxocarboxylic acid metabolism is one of the primary enriched gene clusters, consistent with MGP carboxylation. Other key enriched clusters include phagosome and its downstream pathway of antigen processing and presentation, proximal tubule bicarbonate reclamation, and metabolic pathways. The cluster of metabolic pathways mainly contains sub-clusters for catabolic pathways, including glycolysis and gluconeogenesis, TCA cycle and pyruvate metabolism, in addition to a vitamin-B6 metabolic pathway, suggesting the involvement of vitamin-B6 in the metabolism of Ca2+-MGP aggregates. The end products of most of these pathways are substrates for oxidative phosphorylation and fatty acid elongation. These enriched pathways are in consistent with the notion of that chelation activity of carboxylated Ca2+-bound MGP contributes to the scavenging of extracellular metabolites, and Ca2+ serves as a cofactor in this process. Circle size indicates enrichment degree of each pathway, and border width represents the value of statistical significance of the enriched gene clusters [-Log (False Discovery Rate, FDR)].
